# uvrY regulon

Organism: Escherichia coli str. K-12 substr. MG1655
Source: Abasy Atlas

Activated targets (5):
- b4457, ncRNA: strong evidence
- ydeP (b1501), acid resistance protein: strong evidence
- uhpT (b3666), hexose-6-phosphate:phosphate antiporter: strong evidence
- luxS (b2687), S-ribosylhomocysteine lyase: strong evidence
- b4408, ncRNA: strong evidence

Regulator gene: b1914, DNA-binding transcriptional activator UvrY
